Characterised fungal biosynthetic genes: elsinochromes (FunBGCs)

Organism: Elsinoe fawcettii

Genes, in cluster order
- EfHP3 (ABZ82011.1): hypothetical protein EfHP3

References: PMID 18957608